EC 1.14.19.49: tetracycline 7-halogenase

Reaction catalysed:
- tetracycline + FADH2 + chloride + O2 = 7-chlorotetracycline + FAD + 2 H2O + H(+)
Comments:
- Characterized from the bacterium Streptomyces aureofaciens.
- The enzyme forms a lysine chloramine intermediate on an internal lysine residue before transferring the chlorine to the substrate.
- It is stereo-selective for the 4S (natural) isomer of tetracycline.
- FADH2 is provided by a dedicated EC 1.5.1.36.
Class: Oxidoreductases (EC 1.-.-.-) > Acting on paired donors, with incorporation or reduction of molecular oxygen. The oxygen incorporated need not be derived from O2 (EC 1.14.-.-) > With oxidation of a pair of donors resulting in the reduction of molecular oxygen to two molecules of water (EC 1.14.19.-)
Rhea reactions: tetracycline + FADH2 + chloride + O2 = 7-chlorotetracycline + FAD + 2 H2O + H(+) (RHEA:50712)
Pathways recorded on its proteins:
- Antibiotic biosynthesis (1)

Swiss-Prot proteins (1 in 1 organisms):
- Kitasatospora aureofaciens (Streptomyces aureofaciens): ctcP (A0A1E7MYN1)
